Schematic model of GASP1 promoting malignant phenotypes of breast cancer cells and decreasing their response to paclitaxel by forming a positive feedback loop with the IGF1/IGF1R pathway
GASP1 enhances malignant phenotypes of breast cancer cells and decreases their response to paclitaxel by forming a vicious cycle with IGF1/IGF1R signaling pathway. Zhao Liu, et al. Cell Death Dis. 2022 Aug;13(8):751. PMC9427794, F7

In GASP1-deficient cells, IGF1R stability can be regulated by MDM2-mediated ubiquitination degradation. When GASP1 is overexpressed in breast cancer, GASP1 interacts with and stabilizes IGF1R by preventing the MDM2-mediated IGF1R ubiquitination degradation, thereby activating its downstream signaling pathways such as NF-κB, PI3K/AKT, and MAPK/ERK pathways. IGF1, in turn, stimulated GASP1 expression by activating the PI3K/AKT pathway, forming a vicious cycle propelling the malignant progression of breast cancer and decreasing the cellular response to paclitaxel in breast cancer.

Possible Homo sapiens genes, matched automatically to the figure's text: IGF1, IGF1R, MDM2
